Organism: Ralstonia pickettii (strain 12J)

Member: 7-cyano-7-deazaguanine synthase, gene queC (Rpic_0687), UniProt B2U7H6, EC 6.3.4.20
  7-carboxy-7-carbaguanine + NH4(+) + 2 ATP => 7-cyano-7-carbaguanine + 2 AMP + 2 diphosphate + 2 H(+) [RHEA:27982]
  7-carboxy-7-carbaguanine + ATP + H(+) => 7-carboxyadenylyl-7-carbaguanine + diphosphate [RHEA:85175]
  7-carboxyadenylyl-7-carbaguanine + NH4(+) => 7-amido-7-carbaguanine + AMP + 2 H(+) [RHEA:85179]
  7-amido-7-carbaguanine + ATP => 7-iminomethyladenylyl-7-carbaguanine + diphosphate [RHEA:85183]
  7-iminomethyladenylyl-7-carbaguanine => 7-cyano-7-carbaguanine + AMP + H(+) [RHEA:85187]
  Cofactors: Zn(2+)
  Function: Catalyzes the ATP-dependent conversion of 7-carboxy-7-deazaguanine (CDG) to 7-cyano-7-deazaguanine (preQ(0)).
  Evidence for the pathway: by sequence model

Pathway: 7-cyano-7-deazaguanine biosynthesis (purine metabolism) in Ralstonia pickettii (strain 12J).
